A compound

Properties
Formula: C18H18O2
Exact mass: 266.1307
Mol weight: 266.33

Name of this compound: Dienestrol
KEGG compound C08090
Also called: Dehydrostilbestrol

Comment
Same as: D00898

Cross-references
CAS: 84-17-3
PubChem: 10290
ChEBI: 4518
NIKKAJI: J150.533E
